Reaction: 2 1,N6-etheno-NAD+ + 4 ALDH <-> Enzyme-ligand complex (SABIO-RK)
MetaNetX Reaction: MNXR172870